References for The 1-Acyl-sn-Glycerol-3-Phosphate Acyltransferase gamma (AGPAT3) Family (TC 9.B.447)
============================================================

Kovacs, D., E. Kalmar, Z. Torok, and P. Tompa. (2008). Chaperone activity of ERD10 and ERD14, two disordered stress-related plant proteins. Plant Physiol. 147: 381-390.
Leung, D.W. (2001). The structure and functions of human lysophosphatidic acid acyltransferases. Front Biosci 6: D944-953.
Newman, K.E., S.N. Tindall, S.L. Mader, S. Khalid, G.H. Thomas, and M.W. Van Der Woude. (2023). A novel fold for acyltransferase-3 (AT3) proteins provides a framework for transmembrane acyl-group transfer. Elife 12:.
Prasad, S.S., A. Garg, and A.K. Agarwal. (2011). Enzymatic activities of the human AGPAT isoform 3 and isoform 5: localization of AGPAT5 to mitochondria. J Lipid Res 52: 451-462.